A KEGG reference pathway (all organisms)

## Interactions and regulation
- Key: -> activation, -| inhibition, => induced expression, =| repressed expression, --- binding, -+- dissociation, ..> indirect effect, -/- lost interaction, ... state change.
- FABP2 --- Fatty acid
- FABP1 --- Fatty acid

## Orthologs on the map
- acetyl-CoA C-acetyltransferase (ACAT, atoB, K00626) [EC 2.3.1.9]: human ACAT1, ACAT2; budding yeast ERG10; E. coli atoB, yqeF
- secretory phospholipase A2 (PLA2G, SPLA2, K01047) [EC 3.1.1.4]: human PLA2G10BP, PLA2G2D, PLA2G2E, PLA2G2C, PLA2G3, PLA2G1B, PLA2G2A, PLA2G5, PLA2G2F, PLA2G12A, PLA2G10, PLA2G12B
- phospholipid phosphatase (PLPP1_2_3, K01080) [EC 3.1.3.4, 3.1.3.113, 3.1.3.114, 3.1.3.115]: human PLPP1, PLPP2, PLPP3
- ATP-binding cassette, subfamily A (ABC1), member 1 (ABCA1, K05641): human ABCA1
- ATP-binding cassette, subfamily G (WHITE), member 5 (sterolin 1) (ABCG5, K05683): human ABCG5
- ATP-binding cassette, subfamily G (WHITE), member 8 (sterolin 2) (ABCG8, K05684): human ABCG8
- CD36 antigen (CD36, K06259): human CD36
- solute carrier family 27 (fatty acid transporter), member 1/4 (SLC27A1_4, FATP1_4, K08745) [EC 6.2.1.-]: human SLC27A4, SLC27A1; budding yeast FAT1
- fatty acid-binding protein 1, liver (FABP1, L-FABP, K08750): human FABP1
- fatty acid-binding protein 2, intestinal (FABP2, K08751): human FABP2
- apolipoprotein A-I (APOA1, K08757): human APOA1
- apolipoprotein A-IV (APOA4, K08760): human APOA4
- diacylglycerol O-acyltransferase 1 (DGAT1, K11155) [EC 2.3.1.20, 2.3.1.75, 2.3.1.76]: human DGAT1
- diacylglycerol O-acyltransferase 2 (DGAT2, K11160) [EC 2.3.1.20, 2.3.1.75]: human DGAT2
- bile salt-stimulated lipase (CEL, K12298) [EC 3.1.1.3, 3.1.1.13]: human CEL
- lysophosphatidate acyltransferase (AGPAT1_2, K13509) [EC 2.3.1.51]: human AGPAT1, AGPAT2; budding yeast SLC1
- scavenger receptor class B, member 1 (SCARB1, K13885): human SCARB1
- pancreatic triacylglycerol lipase (PNLIP, PL, K14073) [EC 3.1.1.3]: human PNLIP
- pancreatic lipase-related protein 1 (PNLIPRP1, PLRP1, K14074) [EC 3.1.1.3]: human PNLIPRP1
- pancreatic lipase-related protein 2 (PNLIPRP2, PLRP2, K14075) [EC 3.1.1.3]: human PNLIPRP2
- gastric triacylglycerol lipase (LIPF, K14452) [EC 3.1.1.3]: human LIPF
- aspartate aminotransferase, mitochondrial (GOT2, K14455) [EC 2.6.1.1]: human GOT2; budding yeast AAT1
- 2-acylglycerol O-acyltransferase 3 (MOGAT3, MGAT3, K14456) [EC 2.3.1.20, 2.3.1.22]: human MOGAT3
- 2-acylglycerol O-acyltransferase 2 (MOGAT2, MGAT2, K14457) [EC 2.3.1.22]: human MOGAT2; budding yeast DGA1
- colipase (CLPS, K14460): human CLPS
- Niemann-Pick C1-like protein 1 (NPC1L1, K14461): human NPC1L1
- apolipoprotein B (APOB, K14462): human APOB
- microsomal triglyceride transfer protein large subunit (MTTP, MTP, K14463): human MTTP

## Compounds
- CoA (C00010)
- Acyl-CoA (C00040)
- Fatty acid (C00162)
- Diacylglycerol (C00165)
- Cholesterol (C00187)
- Phosphatidate (C00416)
- Triacylglycerol (C00422)
- 1-Acyl-sn-glycerol 3-phosphate (C00681)
- Phospholipid (C00865)
- Bile salt (C01558)
- 1-Acylglycerol (C01885)
- 2-Acylglycerol (C02112)
- Cholesterol ester (C02530)

Name of this pathway: Fat digestion and absorption
KEGG reference pathway map04975
Class: Organismal Systems > Digestive system

Fat is an important energy source from food. More than 95% of dietary fat is long-chain triacylglycerols (TAG), the remaining being phospholipids (4.5%) and sterols. In the small intestine lumen, dietary TAG is hydrolyzed to fatty acids (FA) and monoacylglycerols (MAG) by pancreatic lipase. These products are then emulsified with the help of phospholipids (PL) and bile acids (BA) present in bile to form micelles. Free FAs and MAGs are taken up by the enterocyte where they are rapidly resynthesized in endoplasmic reticulum (ER) to form TAG. PLs from the diet as well as bile - mainly LPA - too are absorbed by the enterocyte and are acylated to form phosphatidic acid (PA), which is also converted into TAG. Absorbed cholesterol (CL) is acylated to cholesterol esters (CE). Within the ER, TAG joins CE and apolipoprotein B (ApoB) to form chylomicrons that enter circulation through the lymph.

## Related pathways
- Glycerolipid metabolism (map00561)
- Tight junction (map04530)
- Pancreatic secretion (map04972)
- Bile secretion (map04976)

## Cross-references
- GO: 0044241 0030299

## References
- Iqbal J and Hussain MM. Intestinal lipid absorption. Am J Physiol Endocrinol Metab 296:E1183-94 (2009) doi:10.1152/ajpendo.90899.2008
- Goodman BE. Insights into digestion and absorption of major nutrients in humans. Adv Physiol Educ 34:44-53 (2010) doi:10.1152/advan.00094.2009
- Niot I et al. Intestinal absorption of long-chain fatty acids: evidence and uncertainties. Prog Lipid Res 48:101-15 (2009) doi:10.1016/j.plipres.2009.01.001
- Shi Y and Burn P. Lipid metabolic enzymes: emerging drug targets for the treatment of obesity. Nat Rev Drug Discov 3:695-710 (2004) doi:10.1038/nrd1469
- Mansbach CM and Siddiqi SA. The biogenesis of chylomicrons. Annu Rev Physiol 72:315-33 (2010) doi:10.1146/annurev-physiol-021909-135801
- Shi Y and Cheng D. Beyond triglyceride synthesis: the dynamic functional roles of MGAT and DGAT enzymes in energy metabolism. Am J Physiol Endocrinol Metab 297:E10-8 (2009) doi:10.1152/ajpendo.90949.2008
- Ros E. Intestinal absorption of triglyceride and cholesterol. Dietary and pharmacological inhibition to reduce cardiovascular risk. Atherosclerosis 151:357-79 (2000) doi:10.1016/S0021-9150(00)00456-1
- Yen CL and Farese RV Jr. MGAT2, a monoacylglycerol acyltransferase expressed in the small intestine. J Biol Chem 278:18532-7 (2003) doi:10.1074/jbc.M301633200
- Levy E et al. Intestinal cholesterol transport proteins: an update and beyond. Curr Opin Lipidol 18:310-8 (2007) doi:10.1097/MOL.0b013e32813fa2e2
- Williams KJ. Molecular processes that handle -- and mishandle -- dietary lipids. J Clin Invest 118:3247-59 (2008) doi:10.1172/JCI35206
- Lu K et al. Dietary cholesterol absorption; more than just bile. Trends Endocrinol Metab 12:314-20 (2001) doi:10.1016/S1043-2760(01)00433-7
- Klett EL and Patel SB. Biomedicine. Will the real cholesterol transporter please stand up. Science 303:1149-50 (2004) doi:10.1126/science.1095519
- Wang DQ. Regulation of intestinal cholesterol absorption. Annu Rev Physiol 69:221-48 (2007) doi:10.1146/annurev.physiol.69.031905.160725
- Patel JP and Brocks DR. The effect of oral lipids and circulating lipoproteins on the metabolism of drugs. Expert Opin Drug Metab Toxicol 5:1385-98 (2009) doi:10.1517/17425250903176439
- Hussain MM et al. Intestinal lipoprotein assembly. Curr Opin Lipidol 16:281-5 (2005) doi:10.1097/01.mol.0000169347.53568.5a
- Kindel T et al. The mechanism of the formation and secretion of chylomicrons. Atheroscler Suppl 11:11-6 (2010) doi:10.1016/j.atherosclerosissup.2010.03.003
- PubMed ids linked to this entry: 10924713, 11504671, 12621063, 14976303, 15286736, 15891388, 17002594, 17495606, 18830418, 19116371, 19158321, 19280719, 19663632, 20148678, 20493784, 20522896
